Organism: Homo sapiens
Location: Cell projection; axon
General function: Involved in guanyl-nucleotide exchange factor activity
Specific function: Functions as a guanine nucleotide exchange factor (GEF), which activates Rac1 and Rac3 Rho small GTPases by exchanging bound GDP for free GTP. Does not have a GEF activity for CDC42. Required for STMN1 'Ser-15' phosphorylation during axon formation and consequently for neuronal polarization
Domains: Ded_cyto (PF06920), DUF3398 (PF11878)

Associated metabolites
Guanosine triphosphate; Guanosine diphosphate; Guanosine monophosphate

Gene Ontology
Function: binding; nucleotide binding; protein binding; purine nucleotide binding; enzyme regulator activity; guanyl nucleotide binding; guanyl ribonucleotide binding; gtp binding; nucleoside-triphosphatase regulator activity; gtpase regulator activity; guanyl-nucleotide exchange factor activity; enzyme binding; gtpase binding

References
PMID 14702039, PMID 15489334, PMID 16710414, PMID 19608861, PMID 18669648, PMID 19690332, PMID 19369195, PMID 17924679, PMID 19413330, PMID 19007248, PMID 11214970, PMID 16982419, PMID 15963462, PMID 12432077

Protein: Dedicator of cytokinesis protein 7 (gene DOCK7, UniProt Q96N67, HMDBP08358, locus 1p31.3)